Reaction: D-alanine (MNXM1105731) + phylloquinone (MNXM1364296) + H2O (WATER) = phylloquinol (MNXM1364297) + pyruvate (MNXM23) + NH4(+) (MNXM729302)
Mass and charge balanced.
Compounds:
- D-alanine (MNXM1105731; chebi:57416), C3H7NO2, charge 0, SMILES C[C@@H]([NH3+])C(=O)[O-]
- phylloquinone (MNXM1364296; chebi:18067), C31H46O2, charge 0, SMILES CC1=C(C/C=C(\C)CCC[C@H](C)CCC[C@H](C)CCCC(C)C)C(=O)C2=C(C=CC=C2)C1=O
- H2O (WATER; mnx:WATER), H2O, charge 0, SMILES [H]O[H]
- phylloquinol (MNXM1364297; chebi:28433), C31H48O2, charge 0, SMILES CC1=C(C/C=C(\C)CCC[C@H](C)CCC[C@H](C)CCCC(C)C)C(O)=C2C=CC=CC2=C1O
- pyruvate (MNXM23; chebi:15361), C3H3O3, charge -1, SMILES CC(=O)C(=O)[O-]
- NH4(+) (MNXM729302; chebi:28938), H4N, charge 1, SMILES [H][N+]([H])([H])[H]

The same reaction in each source database:
- ModelSEED: H2O + D-Alanine + Vitamin K1 = NH3 + Pyruvate + Phytonadiol

Names: D-alanine dehydrogenase; DALADEHYDROG-RXN.c.metaexp.2-METHYL-3-PHYTYL-14-NAPHTHOQUINONE_CPD-12831; DALADEHYDROG-RXN.p.metaexp.2-METHYL-3-PHYTYL-14-NAPHTHOQUINONE_CPD-12831
EC numbers: 1.4.5.-
Source identifiers: ModelSEED rxn36671, ModelSEED rxn36676
MetaNetX MNXR181966
